Left side:
- 5alpha-androst-1-ene-3,17-dione [5α-androst-1-ene-3,17-dione]: CHEBI:133930; formula C19H26O2, charge 0; SMILES C[C@]12C=CC(=O)C[C@@H]1CC[C@@H]1[C@@H]2CC[C@]2(C)C(=O)CC[C@@H]12
- H2O [water]: CHEBI:15377; formula H2O, charge 0; SMILES O
Right side:
- 1-hydroxy-5alpha-androstan-3,17-dione [1-hydroxy-5α-androstan-3,17-dione]: CHEBI:157754; formula C19H28O3, charge 0; SMILES C[C@]12C(O)CC(=O)C[C@@H]1CC[C@@H]1[C@@H]2CC[C@]2(C)C(=O)CC[C@@H]12
Reaction SMILES (left to right): [H][C@@]12CC[C@@]3([H])[C@]4([H])CCC(=O)[C@@]4(C)CC[C@]3([H])[C@@]1(C)C=CC(=O)C2.[H]O[H]>>[H][C@@]12CC[C@]3([H])[C@]([H])(CC[C@]4(C)C(=O)CC[C@@]34[H])[C@@]1(C)C(O)CC(=O)C2
Status: approved, chemically balanced.

Literature: PMID:26872041

These participants make up RHEA:65876: 5alpha-androst-1-ene-3,17-dione + H2O = 1-hydroxy-5alpha-androstan-3,17-dione
Cross-references: MetaCyc RXN-21464
Comment: RHEA:65876 part of RHEA:65864
Specific form of: a 3-oxo-Delta(1)-steroid + H2O = a 1-hydroxy-3-oxo steroid (RHEA:65852)
